EC 1.1.2.B5: PQQ-dependent quinohemoprotein pyranose dehydrogenase (BRENDA)
Reaction: a D-pyranose + a ferricytochrome c = a dehydro-D-pyranose + a ferrocytochrome c + 2 H+
Class: Oxidoreductases > Acting on the CH-OH group of donors > With a cytochrome as acceptor
Synonyms: PDH, PQQ-dependent quinohemoprotein pyranose dehydrogenase, quinohemoprotein pyranose dehydrogenase

Protein in Coprinopsis cinerea: formally known as Coprinus cinereus [Takeda 2016]; studied in [Takeda 2015, Takeda 2020]; PDH (A8P0V4) [Takeda 2019]
Substrates and products in Coprinopsis cinerea: L-fucose + ferricytochrome c -> 2-dehydro-L-fucose + ferrocytochrome c [Takeda 2016]; L-fucose + phenazine methosulfate -> 2-dehydro-L-fucose + reduced phenazine methosulfate [Takeda 2016]; D-arabinose + 2,6-dichlorophenolindophenol -> ? + reduced 2,6-dichlorophenolindophenol (47.5% activity compared to D-glucosone) [Takeda 2015]; D-glucosone + ferricytochrome c -> ? + ferrocytochrome c (100% activity) [Takeda 2015]; D-lyxose + 2,6-dichlorophenolindophenol -> ? + reduced 2,6-dichlorophenolindophenol (13.4% activity compared to D-glucosone) [Takeda 2015]; D-talose + ferricytochrome c -> ? + ferrocytochrome c (24.8% activity compared to D-glucosone) [Takeda 2015]; L-fucose + 2,6-dichlorophenolindophenol -> ? + reduced 2,6-dichlorophenolindophenol (77.7% activity compared to D-glucosone) [Takeda 2015]; L-galactose + ferricytochrome c -> ? + ferrocytochrome c (65.4% activity compared to D-glucosone) [Takeda 2015]; L-glucose + ferricytochrome c -> ? + ferrocytochrome c (9.2% activity compared to D-glucosone) [Takeda 2015]; L-gulose + 2,6-dichlorophenolindophenol -> ? + reduced 2,6-dichlorophenolindophenol (52.1% activity compared to D-glucosone) [Takeda 2015]; L-lyxose + 2,6-dichlorophenolindophenol -> ? + reduced 2,6-dichlorophenolindophenol (4.0% activity compared to D-glucosone) [Takeda 2015]; L-mannose + 2,6-dichlorophenolindophenol -> ? + reduced 2,6-dichlorophenolindophenol (3.6% activity compared to D-glucosone) [Takeda 2015]; L-rhamnose + 2,6-dichlorophenolindophenol -> ? + reduced 2,6-dichlorophenolindophenol (0.7% activity compared to D-glucosone) [Takeda 2015]; L-xylose + ferricytochrome c -> ? + ferrocytochrome c (11.9% activity compared to D-glucosone) [Takeda 2015]; the enzyme prefers monosaccharides with equatorial C-2, C-3 hydroxyl groups and an axial C-4 hydroxyl group in the 1C4 chair conformation [Takeda 2015]; no activity toward common monosaccharides, such as D-glucose, D-fructose, and cellobiose [Takeda 2020]
Cofactors in Coprinopsis cinerea: heme b [Takeda 2016, Takeda 2015]; pyrroloquinoline quinone [Takeda 2016, Takeda 2015]; heme (pyrroloquinoline quinone-dependent quinohemoprotein) [Takeda 2019]; pyrroloquinoline quinone (pyrroloquinoline quinone-dependent quinohemoprotein) [Takeda 2019]; heme (quinohemoprotein) [Takeda 2020]; pyrroloquinoline quinone (pyrroloquinoline quinone-dependent enzyme. The enzyme binds to pyrroloquinoline quinone at a ratio of 1: 1) [Takeda 2020]
Metals and ions in Coprinopsis cinerea: Ca2+ (1 mM Ca2+ is used in assay conditions) [Takeda 2015]
KM in Coprinopsis cinerea: 3.3 mM for ferricytochrome c (at pH 6.0 and 30°C) [Takeda 2016]; 6.1 mM for ferricytochrome c (at pH 8.5 and 30°C) [Takeda 2016]; 7.9 mM for D-glucosone (at pH 8.5 and 30°C) [Takeda 2015]; 23.1 mM for D-talose (at pH 8.5 and 30°C) [Takeda 2015]; 24.8 mM for L-fucose (at pH 8.5 and 30°C) [Takeda 2015]; 30.3 mM for D-arabinose (at pH 8.5 and 30°C) [Takeda 2015]; 49.7 mM for L-galactose (at pH 8.5 and 30°C) [Takeda 2015]; 66.8 mM for D-Lyxose (at pH 8.5 and 30°C) [Takeda 2015]; 84.7 mM for L-gulose (at pH 8.5 and 30°C) [Takeda 2015]; 236 mM for L-Xylose (at pH 8.5 and 30°C) [Takeda 2015]; 363 mM for L-Glucose (at pH 8.5 and 30°C) [Takeda 2015]
kcat in Coprinopsis cinerea: 30.7 s-1 for ferricytochrome c (at pH 6.0 and 30°C) [Takeda 2016]; 53.5 s-1 for ferricytochrome c (at pH 8.5 and 30°C) [Takeda 2016]; 12.9 s-1 for D-Lyxose (at pH 8.5 and 30°C) [Takeda 2015]; 17.8 s-1 for D-talose (at pH 8.5 and 30°C) [Takeda 2015]; 22.4 s-1 for L-Xylose (at pH 8.5 and 30°C) [Takeda 2015]; 24.9 s-1 for L-Glucose (at pH 8.5 and 30°C) [Takeda 2015]; 35.5 s-1 for D-arabinose (at pH 8.5 and 30°C) [Takeda 2015]; 53.3 s-1 for L-gulose (at pH 8.5 and 30°C) [Takeda 2015]; 56.1 s-1 for L-galactose (at pH 8.5 and 30°C) [Takeda 2015]; 56.4 s-1 for L-fucose (at pH 8.5 and 30°C) [Takeda 2015]; 74.1 s-1 for D-glucosone (at pH 8.5 and 30°C) [Takeda 2015]
kcat/KM in Coprinopsis cinerea: 0.07 mM-1 s-1 for L-Glucose (at pH 8.5 and 30°C) [Takeda 2015]; 0.09 mM-1 s-1 for L-Xylose (at pH 8.5 and 30°C) [Takeda 2015]; 0.19 mM-1 s-1 for D-Lyxose (at pH 8.5 and 30°C) [Takeda 2015]; 0.63 mM-1 s-1 for L-gulose (at pH 8.5 and 30°C) [Takeda 2015]; 0.77 mM-1 s-1 for D-talose (at pH 8.5 and 30°C) [Takeda 2015]; 1.13 mM-1 s-1 for L-galactose (at pH 8.5 and 30°C) [Takeda 2015]; 1.17 mM-1 s-1 for D-arabinose (at pH 8.5 and 30°C) [Takeda 2015]; 2.27 mM-1 s-1 for L-fucose (at pH 8.5 and 30°C) [Takeda 2015]; 9.37 mM-1 s-1 for D-glucosone (at pH 8.5 and 30°C) [Takeda 2015]
Molecular weight in Coprinopsis cinerea: 98000 Da (SDS-PAGE) [Takeda 2020]
pH optimum in Coprinopsis cinerea: 6.5 (for reduction of phenazine methosulfate) [Takeda 2016]; 8.5 (for reduction of ferricytochrome c) [Takeda 2016]; 6 (optimum pH for theoxidation reaction of L-fucose, the electron is directly transferred from the PQQ domain to the electron acceptor. At 8.5 the electron is transferred via the cytochrome domain. This phenomenon indicates that inter-domain electron transfer (IET) is strongly dependent on pH) [Takeda 2020]
pI in Coprinopsis cinerea: 7.7 (calculated from sequence) [Takeda 2020]
Crystal structure in Coprinopsis cinerea: sitting drop vapor diffusion method, crystal structure of the catalytic and cytochrome b domains [Takeda 2019]
Cloning in Coprinopsis cinerea: expressed in Pichia pastoris [Takeda 2015]; expression in Pichia pastoris [Takeda 2020]
Application in Coprinopsis cinerea: diagnostics (bioelectrochemical applications (an amperometric biosensor) in electrochemical devices, based on direct electron transfer reactions. Development of a biosensor to detect urinary L-fucose) [Takeda 2020]
Names used in Coprinopsis cinerea: PDH [Takeda 2016, Takeda 2015]; quinohemoprotein pyranose dehydrogenase [Takeda 2016]; PQQ-dependent quinohemoprotein pyranose dehydrogenase [Takeda 2015]

Protein in Coprinopsis cinerea ATCC MYA-4618: PDH (A8P0V4) [Takeda 2019]

References:
[Takeda 2016] Takeda, K.; Matsumura, H.; Ishida, T.; Yoshida, M.; Igarashi, K.; Samejima, M.; Ohno, H.; Nakamura, N. pH-dependent electron transfer reaction and direct bioelectrocatalysis of the quinohemoprotein pyranose dehydrogenase (2016), Biochem. Biophys. Res. Commun., 477, 369-373.
[Takeda 2015] Takeda, K.; Matsumura, H.; Ishida, T.; Samejima, M.; Ohno, H.; Yoshida, M.; Igarashi, K.; Nakamura, N. Characterization of a novel PQQ-dependent quinohemoprotein pyranose dehydrogenase from Coprinopsis cinerea classified into auxiliary activities family 12 in carbohydrate-active enzymes (2015), PLoS ONE, 10, e0115722.
[Takeda 2019] Takeda, K.; Ishida, T.; Yoshida, M.; Samejima, M.; Ohno, H.; Igarashi, K.; Nakamura, N. Crystal structure of the catalytic and cytochrome b domains in a eukaryotic pyrroloquinoline quinone-dependent dehydrogenase (2019), Appl. Environ. Microbiol., 85, e01692-19 .
[Takeda 2020] Takeda, K.; Igarashi, K.; Yoshida, M.; Nakamura, N. Discovery of a novel quinohemoprotein from a eukaryote and its application in electrochemical devices (2020), Bioelectrochemistry, 131, 107372 .